# IL31RA mutation
KEGG variant 133396v1, Homo sapiens
Type: Loss of function
Gene: IL31RA  interleukin-31 receptor subunit alpha isoform 2 precursor

Variations
* mutations; OmimVar: 609510

Networks
* JAK-STAT signaling (nt06518)

Diseases
* Primary localized cutaneous amyloidosis (H01217)

References
* Lin MW et al. Novel IL31RA gene mutation and ancestral OSMR mutant allele in familial primary cutaneous amyloidosis. Eur J Hum Genet 18:26-32 (2010) doi:10.1038/ejhg.2009.135
